Pathway figure: Lysine biosynthetic pathway (aminoadipate pathway) with the intermediate l-Alpha-AAA
Paper: Molecular Regulation of β-Lactam Biosynthesis  in Filamentous Fungi. Axel A. Brakhage. Microbiol Mol Biol Rev. 1998 Sep;62(3):547-585. PMC98925, F6

Caption: Lysine biosynthetic pathway (aminoadipate pathway) with the intermediate l-α-AAA. It has not been clarified whether the reaction from homocitric acid to cis-homoaconitic acid is catalyzed by homoaconitase, as is the following reaction, or by a specific enzyme designated homocitrate dehydrase (). Therefore, this reaction is labelled with a question mark. OPC is cyclized l-α-AAA and is found as by-product in the culture broth of penicillin fermentations. The minus signs indicate negative effects of l-lysine on the indicated reactions which were identified from either P. chrysogenum or A. nidulans. These might be mediated at the transcriptional level or posttranscriptionally. See the text for details.
